Organism: Chlorobium phaeobacteroides (strain DSM 266 / SMG 266 / 2430)

Sub-pathway: malonyl-CoA from acetyl-CoA
Step 1 of 1: Acetyl-coenzyme A carboxylase carboxyl transferase subunit alpha, gene accA (Cpha266_0239), UniProt A1BD29, EC 2.1.3.15
  N(6)-carboxybiotinyl-L-lysyl-[protein] + acetyl-CoA = N(6)-biotinyl-L-lysyl-[protein] + malonyl-CoA [RHEA:54728]
  Location: Cytoplasm
  Evidence for the pathway: by sequence model
Step 1 of 1: Acetyl-coenzyme A carboxylase carboxyl transferase subunit beta, gene accD (Cpha266_2032), UniProt A1BI17, EC 2.1.3.15
  N(6)-carboxybiotinyl-L-lysyl-[protein] + acetyl-CoA = N(6)-biotinyl-L-lysyl-[protein] + malonyl-CoA [RHEA:54728]
  Cofactors: Zn(2+)
  Location: Cytoplasm
  Function: Component of the acetyl coenzyme A carboxylase (ACC) complex. Biotin carboxylase (BC) catalyzes the carboxylation of biotin on its carrier protein (BCCP) and then the CO(2) group is transferred by the transcarboxylase to acetyl-CoA to form malonyl-CoA.
  Evidence for the pathway: by sequence model

Pathway: malonyl-CoA biosynthesis (lipid metabolism) in Chlorobium phaeobacteroides (strain DSM 266 / SMG 266 / 2430).
